18-Hydroxydesoxycorticosterone
Rattus norvegicus, Comparative Toxicogenomics Database, MeSH D015070

Effects on cell and tissue processes:
- [daidzein affects hormone metabolic process] which affects the abundance of 18-Hydroxydesoxycorticosterone, in Plasma (PMID 39954026)
- [Saccharin affects metabolic process] which results in increased abundance of 18-Hydroxydesoxycorticosterone, in Feces (PMID 35588986)
